Organism: Homo sapiens
Source: DisGeNet, disease

Members (7):
- ATF7IP, BAP1, DMRT1, ERCC1, ERCC4, KITLG, STK11

Category: Malignant neoplasm of testis